Automatic matches of the figure's words to Homo sapiens gene names (unchecked): TSPAN4, MERTK, TH

Caption: Transmitophagy in development, aging, and diseases in the heart. This schematic describes cell-autonomous mitophagy and transmitophagy in the developing, adult and aging heart. (A) There is evidence that during development, TNTs mediate exchange of extracellular vesicles and cargo between neighboring cells, and resident cardiac macrophages around cardiomyocytes support mitochondrial homeostasis. (B) In adult heart, cell-autonomous mitophagy and transmitophagy both can occur; the latter may be mediated by TNTs and exophers. (C) In aging heart, cell–autonomous mitophagy and lysosomal capacity are reduced. Whether there is elevation of transmitophagy pathways including those through TNT and exophers need further investigation. (D) β-Adrenergic stress, ischemia/reperfusion, and oxidative stress affect transmitophagy, through MerTK-dependent macrophage uptake, TSPAN4-mediated migrasomes/mitocytosis, and TNTs. Figure generated in BioRender
Paper: Transmitophagy in the heart: An overview of molecular mechanisms and implications for pathophysiology. Joshua Kramer, et al. Acta Pharm Sin B. 2026 Jan;16(1). PMC12828082, F6
Pathway figure: Transmitophagy in development, aging, and diseases in the heart
